# 7,12-Dimethylbenz[a]anthracene
KEGG compound C19488
Also called: DMBA

## Properties
  Formula: C20H16
  Exact mass: 256.1252
  Mol weight: 256.34

## Reactions
  7,12-Dimethylbenz[a]anthracene + Oxygen + NADPH + H+ <=> 1a,11b-Dihydro-4,9-dimethylbenz[a]anthra[3,4-b]oxirene + H2O + NADP+ (R09416, EC 1.14.14.1)
  7,12-Dimethylbenz[a]anthracene + Oxygen + NADPH + H+ <=> 7-Hydroxymethyl-12-methylbenz[a]anthracene + H2O + NADP+ (R09441, EC 1.14.14.-)
  7,12-Dimethylbenz[a]anthracene + Oxygen + NADPH + H+ <=> 7,12-Dimethylbenz[a]anthracene 5,6-oxide + H2O + NADP+ (R09442, EC 1.14.14.1)

## Pathways
  Metabolism of xenobiotics by cytochrome P450 (map00980)
  Chemical carcinogenesis - DNA adducts (map05204)

## Networks
  DNA adduct formation (cancer) (nt06250)

## Cross-references
  CAS: 57-97-6
  PubChem: 124490160
